EC 3.1.5.B1: dNTPase (BRENDA)
Reaction: dNTP + H2O = a deoxynucleotide + Triphosphate
Class: Hydrolases > Acting on ester bonds > Triphosphoric-monoester hydrolases
Synonyms: deoxynucleoside triphosphate triphosphohydrolase, deoxyribonucleotide triphosphohydrolase, EF_1143, HD domain protein, SAMHD1

Protein in Homo sapiens: SAMHD1 (Q9Y3Z3) [Miazzi 2014, Franzolin 2013, Zhu 2015, Mauney 2017, Mauney 2018, Tramentozzi 2018, Franzolin 2015, Tang 2015, Seamon 2015, Gelais 2018, Lee 2017, Choi 2015, Bhattacharya 2016]; studied in [Zhu 2013, Jang 2016]
Substrates and products in Homo sapiens: dATP + H2O -> deoxyadenosine + triphosphate [Miazzi 2014, Zhu 2013, Tang 2015]; dCTP + H2O -> deoxycytidine + triphosphate [Miazzi 2014, Jang 2016]; dGTP + H2O -> deoxyguanosine + triphosphate [Miazzi 2014, Zhu 2013, Jang 2016]; dTTP + H2O -> deoxythymidine + triphosphate [Miazzi 2014, Jang 2016]; dATP + H2O -> deoxyadeonsine + triphosphate [Jang 2016]; bis(4-nitrophenyl) phosphate + H2O -> 4-nitrophenyl phosphate + 4-nitrophenol [Mauney 2018]
Metals and ions in Homo sapiens: Mn2+ (with substrate bis(4-nitrophenyl) phosphate, enzyme is able to tetramerize in presence of Mn2+) [Mauney 2018]
Activators (+) in Homo sapiens: dGTP (low concentrations of either GTP or dGTP stimulate the reaction maximally, Km value for binding to allosteric site 1 is 0.00015 mM with substrate dATP) [Miazzi 2014]; GTP (low concentrations of either GTP or dGTP stimulate the reaction maximally, Km value for binding to allosteric site 1 is 0.00015 mM with substrate dATP. In quiescent cells where the enzyme is maximally expressed GTP binds to allosteric site 1 with very high affinity, stabilizing site 2 of the tetrameric structure. Any canonical dNTP can bind to site 2 and activate the enzyme, but in cells only dATP or dTTP are present at sufficient concentrations. Tetrameric enzyme is activated for the hydrolysis of any dNTP only after binding of a dNTP to site 2) [Miazzi 2014]; in quiescent cells where the enzyme is maximally expressed GTP binds to allosteric site 1 with very high affinity, stabilizing site 2 of the tetrameric structure. Any canonical dNTP can bind to site 2 and activate the enzyme, but in cells only dATP or dTTP are present at sufficient concentrations. Tetrameric enzyme is activated for the hydrolysis of any dNTP only after binding of a dNTP to site 2 [Miazzi 2014]; dGTP (allosteric activator. Allosteric dGTP binding induces conformational changes at the active site, allowing a more stable interaction with the substrate and explaining the dGTP-induced isoform SAMHD1 dNTPase activity. Mutations of dGTP binding residues in the allosteric site affect tetramer formation, dNTPase activity and HIV-1 restriction) [Zhu 2013]; dGTP, but not the other dNTPs, is required for the formation and maintenance of the catalytically more active SAMHD1 tetramer [Zhu 2013]; dNTP (both GTP and dNTP are required for tetramer activation of the enzyme. SAMHD1 activation is regulated by the concentration of dNTP) [Zhu 2015]; GTP (both GTP and dNTP are required for tetramer activation of the enzyme) [Zhu 2015]
Inhibitors (-) in Homo sapiens: dimedone (oxidization in the presence of dimedone results in multiple cysteine residues displaying formation of sulfenic acid. Cys341-Cys350 is the predominant intrachain disulfide bond formed) [Mauney 2017]; H2O2 (90% inhibition at 0.1 mM. dNTPase activity of SAMHD1 is reversibly inhibited by oxidation, addition of dithiothreitol restores the activity. Oxidation prevents subunit oligomerization) [Mauney 2017]; amrinone (IC50 value below 250 microM, Hill coefficient between 0.5 and 1.5) [Mauney 2018]; ergotamine (IC50 value below 250 microM, Hill coefficient between 0.5 and 1.5) [Mauney 2018]; Hexestrol (IC50 value below 250 microM, Hill coefficient between 0.5 and 1.5) [Mauney 2018]; L-thyroxine (IC50 value below 250 microM, Hill coefficient between 0.5 and 1.5) [Mauney 2018]; lomofungin (IC50 value below 250 microM, Hill coefficient between 0.5 and 1.5) [Mauney 2018]; montelukast (IC50 value below 250 microM, Hill coefficient between 0.5 and 1.5) [Mauney 2018]; retinoic acid (IC50 value below 250 microM, Hill coefficient between 0.5 and 1.5) [Mauney 2018]; sulindac (IC50 value below 250 microM, Hill coefficient between 0.5 and 1.5) [Mauney 2018]; acycloguanosine [Seamon 2015]; cephalosporin C (zinc salt, inhibition is largely attributable to zinc) [Seamon 2015]; Zn2+ [Seamon 2015]
IC50 in Homo sapiens: 0.0011 mM for cephalosporin C (pH 7.5, temperature not specified in the publication) [Seamon 2015]; 0.0021 mM for Zn2+ (pH 7.5, temperature not specified in the publication) [Seamon 2015]; 0.764 mM for acycloguanosine (pH 7.5, temperature not specified in the publication) [Seamon 2015]
KM in Homo sapiens: 0.24 mM for dGTP (pH 7.5, 37°C) [Miazzi 2014]; 0.29 mM for dCTP (pH 7.5, 37°C, presence of 0.02 mM GTP plus 0.02 mM dATP) [Miazzi 2014]; 0.3 mM for dTTP (pH 7.5, 37°C, presence of 0.02 mM GTP plus 0.02 mM dATP) [Miazzi 2014]; 0.34 mM for dATP (pH 7.5, 37°C, presence of 0.02 mM GTP) [Miazzi 2014]; 0.0016 mM for dATP (dCTP bound at allosteric site AS2, pH 7.8, temperature not specified in the publication) [Jang 2016]; 0.0016 mM for dCTP (dCTP bound at allosteric site AS2, pH 7.8, temperature not specified in the publication) [Jang 2016]; 0.002 mM for dTTP (dCTP bound at allosteric site AS2, pH 7.8, temperature not specified in the publication) [Jang 2016]; 0.0021 mM for dGTP (dCTP bound at allosteric site AS2, pH 7.8, temperature not specified in the publication) [Jang 2016]; 0.0028 mM for dATP (dGTP bound at allosteric site AS2, pH 7.8, temperature not specified in the publication) [Jang 2016]; 0.0033 mM for dCTP (dGTP bound at allosteric site AS2, pH 7.8, temperature not specified in the publication) [Jang 2016]; 0.0035 mM for dTTP (dGTP bound at allosteric site AS2, pH 7.8, temperature not specified in the publication) [Jang 2016]; 0.0037 mM for dGTP (dGTP bound at allosteric site AS2, pH 7.8, temperature not specified in the publication) [Jang 2016]; 0.0041 mM for dATP (dATP bound at allosteric site AS2, pH 7.8, temperature not specified in the publication) [Jang 2016]; 0.0056 mM for dCTP (dATP bound at allosteric site AS2, pH 7.8, temperature not specified in the publication) [Jang 2016]; 0.0065 mM for dGTP (dATP bound at allosteric site AS2, pH 7.8, temperature not specified in the publication) [Jang 2016]; 0.0077 mM for dTTP (dATP bound at allosteric site AS2, pH 7.8, temperature not specified in the publication) [Jang 2016]; 0.0135 mM for dGTP (dTTP bound at allosteric site AS2, pH 7.8, temperature not specified in the publication) [Jang 2016]; 0.0142 mM for dATP (dTTP bound at allosteric site AS2, pH 7.8, temperature not specified in the publication) [Jang 2016]; 0.0153 mM for dTTP (dTTP bound at allosteric site AS2, pH 7.8, temperature not specified in the publication) [Jang 2016]; 0.0225 mM for dCTP (dTTP bound at allosteric site AS2, pH 7.8, temperature not specified in the publication) [Jang 2016]
kcat in Homo sapiens: 0.9 s-1 for dGTP (pH 7.5, 37°C) [Miazzi 2014]; 0.9 s-1 for dCTP (pH 7.5, 37°C, presence of 0.02 mM GTP plus 0.02 mM dATP) [Miazzi 2014]; 1 s-1 for dATP (pH 7.5, 37°C, presence of 0.02 mM GTP) [Miazzi 2014]; 1 s-1 for dTTP (pH 7.5, 37°C, presence of 0.02 mM GTP plus 0.02 mM dATP) [Miazzi 2014]
Function in Homo sapiens: physiological function (allosteric dGTP binding induces conformational changes at the active site, allowing a more stable interaction with the substrate and explaining the dGTP-induced dNTPase activity. Mutations of dGTP binding residues in the allosteric site affect tetramer formation, dNTPase activity and HIV-1 restriction. dGTP-triggered tetramer formation is also important for SAMHD1-mediated retrotransposition of LINE-1 elements) [Zhu 2013]; physiological function (treatment of lung or skin fibroblasts with enzyme-specific siRNA results in the disappearence of enzyme protein accompanied by loss of the cell-cycle regulation of dNTP pool sizes and dNTP imbalance. Cells accumulate in G1 phase with oversized pools and stopp growing. Following removal of the siRNA, the pools are normalized and cell growth restarted, but only after enzyme SAMHD1 has reappeared. In quiescent cultures SAMHD1 down-regulation leads to a marked expansion of dNTP pools. In all cases the largest effect was on dGTP, the preferred substrate of SAMHD1) [Franzolin 2013]; physiological function (the monomer and apo- or GTP-bound dimer of SAMHD1 are catalytically inactive. Binding of dNTP at allosteric site 2 (AS2), adjacent to the GTP-binding, allosteric site 1 (AS1), induces formation of tetramer, the catalytically active form. The apparent Km values of dNTPs at AS2 vary, in increasing order of dCTP, dGTP, dATP, dTTP. dCTP binding at AS2 significantly reduces the dCTP hydrolysis rate, which is restored to a rate comparable to that of other dNTPs upon dGTP, dATP or dTTP binding at AS2. Cyclin A2 binding at the C-terminus of SAMHD1 induces disassembly of the SAMHD1 tetramer,) [Jang 2016]; physiological function (S-phase kinase CDK2-cyclin A phosphorylates SAMHD1 at residue Thr-592. Thr-592 phosphorylation occurs first at the G1/S border and is removed during mitotic exit. Thr-592 phosphorylation does not cause rapid protein degradation. SAMHD1 influences the size of the four dNTP pools independently of its phosphorylation) [Tramentozzi 2018]; metabolism (SAMHD1 and R451A/L453A mutant proteins are degraded by virion-associated protein Vpx from HIV-2 but are not spontaneously ubiquitinated in the absence of Vpx. Their protein levels are enhanced only when both proteasomal and autophagy degradation pathways are inhibited) [Gelais 2018]; physiological function (SAMHD1 also acts as a nuclease, specifically degrading retroviral genomic RNA in monocyte-derived macrophage-like cells and in primary monocyte-derived macrophages. SAMHD1 selectively restricts retroviral replication, but does not affect the replication of other common non-retro RNA genome viruses) [Choi 2015]
Expression in Homo sapiens: maximum expressionin quescent cells [Miazzi 2014]; enzyme is variably expressed during the cell cycle, maximally during quiescence and minimally during S-phase [Franzolin 2013]
Localisation in Homo sapiens: nucleus [Franzolin 2013]; cytoplasm (oxidation of the protein occurs in the cytoplasm) [Mauney 2017]
Source tissue in Homo sapiens: fibroblast [Franzolin 2013, Franzolin 2015]; hepatocarcinoma cell [Lee 2017]; liver [Lee 2017]; macrophage [Choi 2015]
Post-translational modification in Homo sapiens: phosphoprotein (S-phase kinase CDK2-cyclin A phosphorylates SAMHD1 at residue Thr-592. Thr-592 phosphorylation occurs first at the G1/S border and is removed during mitotic exit. Thr-592 phosphorylation does not cause rapid protein degradation) [Tramentozzi 2018]; acetylation (SAMHD1 is acetylated at residue K405 in vitro and in vivo by acetylatransferase arrest defective protein ARD1. Acetylated SAMHD1 wildtype proteins have enhanced dNTPase activity in vitro. SAMHD1 acetylation levels are strongest during the G1 phase) [Lee 2017]
Variants in Homo sapiens: D137A (reduced ability to form tetramers, reduced dNTPase activity) [Zhu 2013]; Q142E/R145K (reduced ability to form tetramers, reduced dNTPase activity) [Zhu 2013]; R333E (reduced ability to form tetramers, reduced dNTPase activity) [Zhu 2013]; R333E/R451E (reduced ability to form tetramers, reduced dNTPase activity) [Zhu 2013]; R451E (reduced ability to form tetramers, reduced dNTPase activity) [Zhu 2013]; C320A (mutant shows the formation of disulfide bonds similar to wild type) [Mauney 2017]; C341A (mutant shows no disulfide species) [Mauney 2017]; C350A (mutant shows no disulfide species) [Mauney 2017]; C522A (mutant shows no significant inhibition by oxidation) [Mauney 2017]; T592D (mutant as well as phospho-Thr592, show a significantly altered substrate specificity, with the rate of dCTP hydrolysis being selectively reduced regardless of which dNTP binds at allosteric site AS2) [Jang 2016]; T592E (phosphomimetic mutation, reduces the stability of the SAMHD1 tetramer. about 3fold decrease in activity) [Tang 2015]; T592V (neutral substitution, does not perturb the structure) [Tang 2015]; R451A/L453A (mutation in the RXL motif, disrupts SAMHD1 tetramer formation and abolishes its dNTPase activity in vitro and in cells. The mutant fails to restrict HIV-1 infection and has reduced binding to cyclin A2) [Gelais 2018]; K405R (mutant cannot be acetylated, reduced activity compared to acetylated wild-type protein. K405R mutant expressing cancer cells show reduced G1/S transition and slower proliferation compared to wildtype) [Lee 2017]; D311A (mutation which removes one of the metal coordination residues in the active site and results in the loss of dNTPase activity) [Bhattacharya 2016]; T592D (mutant affects kinetics of tetramer assembly and disassembly, but its effects on tetramerization equilibrium and dNTPase activity are insignificant) [Bhattacharya 2016]; Y146S/Y154S (dimerization-defective mutant, displays a severe dNTPase defect in vitro, but is indistinguishable from wild-type in its ability to deplete cellular dNTP pools and to restrict HIV replication) [Bhattacharya 2016]
Subunits in Homo sapiens: monomer (1 * 72600, and tetramer, 4 * 72600, analytical ultracentrifugation. Formation of tetramer is induced by dGTP, tetramer is a more potent dNTPase than monomer) [Zhu 2013]; tetramer (4 * 72600, and monomer, 1 * 72600, analytical ultracentrifugation. Formation of tetramer is induced by dGTP, tetramer is a more potent dNTPase than monomer) [Zhu 2013]; dimer (2 * 72200, calculated from sequence, presence of activating nucleotides, oxidized enzyme) [Mauney 2017]; monomer (1 * 72200, calculated from sequence, absence of activating nucleotides) [Mauney 2017]; tetramer (4 * 72200, calculated from sequence, presence of activating nucleotides) [Mauney 2017]
Molecular weight in Homo sapiens: 72000 Da (and 280000, gel filtration) [Zhu 2013]; 72600 Da (1 * 72600, and tetramer, 4 * 72600, analytical ultracentrifugation. Formation of tetramer is induced by dGTP, tetramer is a more potent dNTPase than monomer) [Zhu 2013]; 72600 Da (4 * 72600, and monomer, 1 * 72600, analytical ultracentrifugation. Formation of tetramer is induced by dGTP, tetramer is a more potent dNTPase than monomer) [Zhu 2013]; 280000 Da (and 72000, gel filtration) [Zhu 2013]; 72200 Da (dynamic light scattering, absence of activating nucleotides) [Mauney 2017]; 142000 Da (dynamic light scattering, oxidized enzyme, presence of activating nucleotides) [Mauney 2017]; 292000 Da (dynamic light scattering, presence of activating nucleotides) [Mauney 2017]
Crystal structure in Homo sapiens: in complex with the allosteric activator and substrate dGTP/dATP, to 1.8 A resolution [Zhu 2013]; structures of the catalytic core of SAMHD1 in complex with different combinations of GTP and dNTPs. SAMHD1 contains two activator-binding sites in the allosteric pocket. The primary activator GTP binds to one site and the substrate dNTP (dATP, dCTP, dUTP or dTTP) occupies the other. Both GTP and dNTP are required for tetramer activation of the enzyme. In the absence of substrate binding, SAMHD1 adopts an inactive dimer conformation even when complexed with GTP [Zhu 2015]; structures of variants T592E and T592V. Mutation T592E induces large conformational changes, likely triggered by electrostatic repulsion from a distinct negatively charged environment surrounding residue Thr-592 [Tang 2015]
Cloning in Homo sapiens: expression in Escherichia coli [Miazzi 2014, Mauney 2018, Seamon 2015]; expression in U2OS cell [Tramentozzi 2018]
Application in Homo sapiens: analysis (high-throughput screen that directly measures SAMHD1 catalytic activity, utilizing bis(4-nitrophenyl) phosphate as the substrate and Mn2+ as the activating cation) [Mauney 2018]; medicine (in fibroblasts of patients with genetic mutations of deoxyguanosine kinase, SAMHD1 leads to manifestation of dNTP pool imbalance and DNA depletion. When SAMHD1 is silenced by siRNA transfection the composition of the mitochondrial dNTP pool approaches that of the controls, and DNA copy number increases) [Franzolin 2015]; analysis (high-throughput colorimetric assay for dNTP hydrolase activity, using Escherichia coli inorganic pyrophosphatase to convert triphosphate to 3 phosphates) [Seamon 2015]
Names used in Homo sapiens: deoxyribonucleotide triphosphohydrolase [Miazzi 2014]; deoxynucleoside triphosphate triphosphohydrolase [Zhu 2013]; SAMHD1 [Zhu 2013, Franzolin 2013, Zhu 2015]

Protein in Mus musculus: Samhd1 (Q60710) [Miazzi 2014]; Samhd1 (Q60710) (isoform 1) [Bloch 2017]
Substrates and products in Mus musculus: dATP + H2O -> deoxyadenosine + triphosphate [Miazzi 2014]; dCTP + H2O -> deoxycytidine + triphosphate [Miazzi 2014]; dGTP + H2O -> deoxyguanosine + triphosphate [Miazzi 2014]; dTTP + H2O -> deoxythymidine + triphosphate [Miazzi 2014]
Activators (+) in Mus musculus: dGTP (low concentrations of either GTP or dGTP stimulate the reaction maximally, Km value for binding to allosteric site 1 is 0.0008 mM with substrate dATP) [Miazzi 2014]; GTP (low concentrations of either GTP or dGTP stimulate the reaction maximally, Km value for binding to allosteric site 1 is 0.0005 mM with substrate dATP. In quiescent cells where the enzyme is maximally expressed GTP binds to allosteric site 1 with very high affinity, stabilizing site 2 of the tetrameric structure. Any canonical dNTP can bind to site 2 and activate the enzyme, but in cells only dATP or dTTP are present at sufficient concentrations. Tetrameric enzyme is activated for the hydrolysis of any dNTP only after binding of a dNTP to site 2) [Miazzi 2014]; in quiescent cells where the enzyme is maximally expressed GTP binds to allosteric site 1 with very high affinity, stabilizing site 2 of the tetrameric structure. Any canonical dNTP can bind to site 2 and activate the enzyme, but in cells only dATP or dTTP are present at sufficient concentrations. Tetrameric enzyme is activated for the hydrolysis of any dNTP only after binding of a dNTP to site 2 [Miazzi 2014]; dGTP (dGTP causes ISF1 to tetramerize, activating its catalytic activity. Isoform ISF2 has dGTP-independent catalytic activity) [Bloch 2017]
KM in Mus musculus: 0.2 mM for dCTP (pH 7.5, 37°C, presence of 0.02 mM GTP plus 0.02 mM dATP) [Miazzi 2014]; 0.22 mM for dGTP (pH 7.5, 37°C) [Miazzi 2014]; 0.22 mM for dATP (pH 7.5, 37°C, presence of 0.02 mM GTP) [Miazzi 2014]; 0.28 mM for dTTP (pH 7.5, 37°C, presence of 0.02 mM GTP plus 0.02 mM dATP) [Miazzi 2014]
kcat in Mus musculus: 2.2 s-1 for dCTP (pH 7.5, 37°C, presence of 0.02 mM GTP plus 0.02 mM dATP) [Miazzi 2014]; 2.9 s-1 for dGTP (pH 7.5, 37°C) [Miazzi 2014]; 4.1 s-1 for dTTP (pH 7.5, 37°C, presence of 0.02 mM GTP plus 0.02 mM dATP) [Miazzi 2014]; 4.4 s-1 for dATP (pH 7.5, 37°C, presence of 0.02 mM GTP) [Miazzi 2014]
Function in Mus musculus: physiological function (in the mouse, SAMHD1 is expressed as isoforms ISF1 and ISF2 that differ at the carboxyl terminus due to alternative splicing of the last coding exon. Both isoforms are antiviral in nondividing cells. Phosphomimetic mutation at Thr-634 of ISF1 ablates its antiviral activity but has little effect on phosphohydrolase activity in vitro. dGTP causes ISF1 to tetramerize, activating its catalytic activity. Isoform ISF2 lacks the phosphorylation site, is significantly more active, tetramerizes, and is active without added dGTP. Mouse SAMHD1 does not degrade HIV-1 genomic viral RNA) [Bloch 2017]
Expression in Mus musculus: maximum expression in quiescent cells [Miazzi 2014]
Post-translational modification in Mus musculus: phosphoprotein (isoform ISF1 is phosphorylated at amino acids Ser49, Thr52, Ser55, Thr56, Thr310, and Thr634 with frequencies ranging from 21% to 56%) [Bloch 2017]
Variants in Mus musculus: P635A (mutation retains antiviral activity of ISF1, and increased its catalytic activity to that of ISF2) [Bloch 2017]; T634A (mutation retains antiviral activity of ISF1) [Bloch 2017]; T634E (mutation in ISF1, mimics phosphorylated SAMHD1. Mutant is inactive) [Bloch 2017]
Cloning in Mus musculus: expression in Escherichia coli [Miazzi 2014]; expression in 293T cell [Bloch 2017]
Names used in Mus musculus: deoxyribonucleotide triphosphohydrolase [Miazzi 2014]

Protein in Enterococcus faecalis: EF_1143 (Q836G9) [Vorontsov 2014]
Substrates and products in Enterococcus faecalis: enzyme EF1143 fails to hydrolyze any of the dNTPs when a sole dNTP is present in the reaction mixture. Among the four dNTPs, only dGTP can function as an activator of dATP and dCTP hydrolysis. dGTP hydrolysis is clearly enhanced by the presence of dATP or dCTP, but not dTTP, with dATP being the more potent activator. Further, dTTP hydrolysis is virtually nonexistent when any one other dNTP is combined with dTTP in the reaction mixture. With all four dNTPs present at equal concentrations, the decreasing order of dNTP hydrolysis is dGTP, dCTP, dATP, dTTP [Vorontsov 2014]
Activators (+) in Enterococcus faecalis: dATP (both dATP and dGTP are co-activators for hydrolysis of dTTP, dATP might bind at the secondary allosteric site) [Vorontsov 2014]; dCTP (allosteric activator, less potent than dGTP and dATP) [Vorontsov 2014]; dGTP (the tetrameric enzyme EF1143 contains four additional secondary allosteric sites adjacent to the previously identified dGTP-binding primary regulatory sites. dGTP binding to the first allosteric site, with nanomolar affinity, is a prerequisite for substrate docking and hydrolysis. Then, the presence of a particular dNTP in the second site either enhances or inhibits the dNTPase activity) [Vorontsov 2014]
Variants in Enterococcus faecalis: H114A (no residual activity) [Vorontsov 2014]; H129A (less than 5% residual activity) [Vorontsov 2014]; K14A (less than 5% residual activity) [Vorontsov 2014]; K330A (no residual activity) [Vorontsov 2014]; N36A (no residual activity) [Vorontsov 2014]; Q241A (about 10% residual activity) [Vorontsov 2014]; Q41A (less than 5% residual activity) [Vorontsov 2014]; R17A (no residual activity) [Vorontsov 2014]; R17Q (about 5% residual activity) [Vorontsov 2014]; R206A/R209A (no residual activity) [Vorontsov 2014]; R206Q (about 30% residual activity) [Vorontsov 2014]; R209S (about 70% residual activity) [Vorontsov 2014]; R326A (about 40% residual activity) [Vorontsov 2014]; Y199A (no residual activity) [Vorontsov 2014]
Crystal structure in Enterococcus faecalis: crystal structure in complex with dGTP and dTTP, to 2.35 A resolution. The tetrameric enzyme EF1143 contains four additional secondary allosteric sites adjacent to the previously identified dGTP-binding primary regulatory sites. dGTP binding to the first allosteric site, with nanomolar affinity, is a prerequisite for substrate docking and hydrolysis. Then, the presence of a particular dNTP in the second site either enhances or inhibits the dNTPase activity [Vorontsov 2014]
Names used in Enterococcus faecalis: EF_1143 [Vorontsov 2014]; HD domain protein [Vorontsov 2014]

Protein in Enterococcus faecalis ATCC 700802: EF_1143 (Q836G9) [Vorontsov 2014]
Substrates and products in Enterococcus faecalis ATCC 700802: enzyme EF1143 fails to hydrolyze any of the dNTPs when a sole dNTP is present in the reaction mixture. Among the four dNTPs, only dGTP can function as an activator of dATP and dCTP hydrolysis. dGTP hydrolysis is clearly enhanced by the presence of dATP or dCTP, but not dTTP, with dATP being the more potent activator. Further, dTTP hydrolysis is virtually nonexistent when any one other dNTP is combined with dTTP in the reaction mixture. With all four dNTPs present at equal concentrations, the decreasing order of dNTP hydrolysis is dGTP, dCTP, dATP, dTTP [Vorontsov 2014]

References:
[Miazzi 2014] Miazzi, C.; Ferraro, P.; Pontarin, G.; Rampazzo, C.; Reichard, P.; Bianchi, V. Allosteric regulation of the human and mouse deoxyribonucleotide triphosphohydrolase sterile alpha-motif/histidine-aspartate domain-containing protein 1 (SAMHD1) (2014), J. Biol. Chem., 289, 18339-18346.
[Vorontsov 2014] Vorontsov, I.I.; Wu, Y.; DeLucia, M.; Minasov, G.; Mehrens, J.; Shuvalova, L.; Anderson, W.F.; Ahn, J. Mechanisms of allosteric activation and inhibition of the deoxyribonucleoside triphosphate triphosphohydrolase from Enterococcus faecalis (2014), J. Biol. Chem., 289, 2815-2824.
[Zhu 2013] Zhu, C.; Gao, W.; Zhao, K.; Qin, X.; Zhang, Y.; Peng, X.; Zhang, L.; Dong, Y.; Zhang, W.; Li, P.; Wei, W.; Gong, Y.; Yu, X. Structural insight into dGTP-dependent activation of tetrameric SAMHD1 deoxynucleoside triphosphate triphosphohydrolase (2013), Nat. Commun., 4, 2722.
[Franzolin 2013] Franzolin, E.; Pontarin, G.; Rampazzo, C.; Miazzi, C.; Ferraro, P.; Palumbo, E.; Reichard, P.; Bianchi, V. The deoxynucleotide triphosphohydrolase SAMHD1 is a major regulator of DNA precursor pools in mammalian cells (2013), Proc. Natl. Acad. Sci. USA, 110, 14272-14277.
[Zhu 2015] Zhu, C.F.; Wei, W.; Peng, X.; Dong, Y.H.; Gong, Y.; Yu, X.F. The mechanism of substrate-controlled allosteric regulation of SAMHD1 activated by GTP (2015), Acta Crystallogr. Sect. D, 71, 516-524 .
[Mauney 2017] Mauney, C.H.; Rogers, L.C.; Harris, R.S.; Daniel, L.W.; Devarie-Baez, N.O.; Wu, H.; Furdui, C.M.; Poole, L.B.; Perrino, F.W.; Hollis, T. The SAMHD1 dNTP triphosphohydrolase is controlled by a redox switch (2017), Antioxid. Redox Signal., 27, 1317-1331 .
[Jang 2016] Jang, S.; Zhou, X.; Ahn, J. Substrate specificity of SAMHD1 triphosphohydrolase activity is controlled by deoxyribonucleoside triphosphates and phosphorylation at Thr592 (2016), Biochemistry, 55, 5635-5646 .
[Mauney 2018] Mauney, C.H.; Perrino, F.W.; Hollis, T. Identification of inhibitors of the dNTP triphosphohydrolase SAMHD1 using a novel and direct high-throughput assay (2018), Biochemistry, 57, 6624-6636 .
[Tramentozzi 2018] Tramentozzi, E.; Ferraro, P.; Hossain, M.; Stillman, B.; Bianchi, V.; Pontarin, G. The dNTP triphosphohydrolase activity of SAMHD1 persists during S-phase when the enzyme is phosphorylated at T592 (2018), Cell Cycle, 17, 1102-1114 .
[Franzolin 2015] Franzolin, E.; Salata, C.; Bianchi, V.; Rampazzo, C. The deoxynucleoside triphosphate triphosphohydrolase activity of SAMHD1 protein contributes to the mitochondrial DNA depletion associated with genetic deficiency of deoxyguanosine kinase (2015), J. Biol. Chem., 290, 25986-25996 .
[Tang 2015] Tang, C.; Ji, X.; Wu, L.; Xiong, Y. Impaired dNTPase activity of SAMHD1 by phosphomimetic mutation of Thr-592 (2015), J. Biol. Chem., 290, 26352-26359 .
[Bloch 2017] Bloch, N.; Glaesker, S.; Sitaram, P.; Hofmann, H.; Shepard, C.N.; Schultz, M.L.; Kim, B.; Landau, N.R. A highly active isoform of lentivirus restriction factor SAMHD1 in mouse (2017), J. Biol. Chem., 292, 1068-1080 .
[Seamon 2015] Seamon, K.J.; Stivers, J.T. A high-throughput enzyme-coupled assay for SAMHD1 dNTPase (2015), J. Biomol. Screen., 20, 801-809 .
[Gelais 2018] Gelais, C.; Kim, S.; Maksimova, V.; Buzovetsky, O.; Knecht, K.; Shepard, C.; Kim, B.; Xiong, Y.; Wu, L. A cyclin-binding motif in human SAMHD1 is required for its HIV-1 restriction, dNTPase activity, tetramer formation, and efficient phosphorylation (2018), J. Virol., 92, e01787 .
[Lee 2017] Lee, E.J.; Seo, J.H.; Park, J.H.; Vo, T.T.L.; An, S.; Bae, S.J.; Le, H.; Lee, H.S.; Wee, H.J.; Lee, D.; Chung, Y.H.; Kim, J.A.; Jang, M.K.; Ryu, S.H.; Yu, E.; Jang, S.H.; Park, Z.Y.; Kim, K.W. SAMHD1 acetylation enhances its deoxynucleotide triphosphohydrolase activity and promotes cancer cell proliferation (2017), Oncotarget, 8, 68517-68529 .
[Choi 2015] Choi, J.; Ryoo, J.; Oh, C.; Hwang, S.; Ahn, K. SAMHD1 specifically restricts retroviruses through its RNase activity (2015), Retrovirology, 12, 46 .
[Bhattacharya 2016] Bhattacharya, A.; Wang, Z.; White, T.; Buffone, C.; Nguyen, L.A.; Shepard, C.N.; Kim, B.; Demeler, B.; Diaz-Griffero, F.; Ivanov, D.N. Effects of T592 phosphomimetic mutations on tetramer stability and dNTPase activity of SAMHD1 can not explain the retroviral restriction defect (2016), Sci. Rep., 6, 31353 .